microRNA: hsa-miR-3926
Species: Mus musculus
Database: miRTarBase
Content: experimentally tested microRNA to target interactions; genes are those of the organism named

Weak evidence from HITS-CLIP聽, PMID 24038734 (11):
- Acbd7 (acyl-Coenzyme A binding domain containing 7)
- Aldoa (aldolase A, fructose-bisphosphate)
- Ccdc117 (coiled-coil domain containing 117)
- Fam216a (family with sequence similarity 216, member A)
- H6pd (hexose-6-phosphate dehydrogenase (glucose 1-dehydrogenase))
- Kras (Kras proto-oncogene, GTPase)
- Lhx4 (LIM homeobox protein 4)
- Ptbp1 (polypyrimidine tract binding protein 1)
- Serping1 (serine (or cysteine) peptidase inhibitor, clade G, member 1)
- Socs6 (suppressor of cytokine signaling 6)
- Vsig2 (V-set and immunoglobulin domain containing 2)
